Reaction: (S)-2,3-epoxysqualene mutase (cyclizing, lanosterol-forming)
KEGG reaction R03199

Equation:
(S)-2,3-Epoxysqualene <=> Lanosterol

Compounds:
- (S)-2,3-Epoxysqualene (C01054, C30H50O)
- Lanosterol (C01724, C30H50O)

Substrate-product pairs:
- (S)-2,3-Epoxysqualene / Lanosterol (RC00874)

Pathways:
- Steroid biosynthesis (map00100)
- Metabolic pathways (map01100)
- Biosynthesis of secondary metabolites (map01110)

Modules:
- Cholesterol biosynthesis, FPP => cholesterol (M00101)
- Ergocalciferol biosynthesis, FPP => ergosterol/ergocalciferol (M00102)

Enzymes:
- lanosterol synthase (EC 5.4.99.7)

Orthologs:
- lanosterol synthase (LSS, ERG7, K01852): human LSS; budding yeast ERG7; Arabidopsis LAS1

Cross-references:
- RHEA: 14624
